MNXR148098: 17alpha,20alpha-dihydroxypregn-4-en-3-one:NADP+ 20-oxidoreductase

Reaction: (17R,20S)-17,20-dihydroxypregn-4-en-3-one + NADP(+) = H(+) + 17alpha-hydroxyprogesterone + NADPH
Mass and charge balanced.
Compounds:
- (17R,20S)-17,20-dihydroxypregn-4-en-3-one (MNXM1370686; chebi:16418), C21H32O3, charge 0, SMILES C[C@H](O)[C@@]1(O)CC[C@H]2[C@@H]3CCC4=CC(=O)CC[C@]4(C)[C@H]3CC[C@@]21C
- NADP(+) (MNXM5; chebi:58349), C21H25N7O17P3, charge -3, SMILES NC(=O)C1=CC=C[N+]([C@@H]2O[C@H](COP(=O)([O-])OP(=O)([O-])OC[C@H]3O[C@@H](N4C=NC5=C4N=CN=C5N)[C@H](OP(=O)([O-])[O-])[C@@H]3O)[C@@H](O)[C@H]2O)=C1
- H(+) (MNXM1; mnx:PROTON), H, charge 1, SMILES [H+]
- 17alpha-hydroxyprogesterone (MNXM730450; chebi:17252), C21H30O3, charge 0, SMILES CC(=O)[C@@]1(O)CC[C@H]2[C@@H]3CCC4=CC(=O)CC[C@]4(C)[C@H]3CC[C@@]21C
- NADPH (MNXM738702; chebi:57783), C21H26N7O17P3, charge -4, SMILES NC(=O)C1=CN([C@@H]2O[C@H](COP(=O)([O-])OP(=O)([O-])OC[C@H]3O[C@@H](N4C=NC5=C4N=CN=C5N)[C@H](OP(=O)([O-])[O-])[C@@H]3O)[C@@H](O)[C@H]2O)C=CC1
EC numbers: 1.1.1.149 (20alpha-hydroxysteroid dehydrogenase); 1.1.1.184 (carbonyl reductase (NADPH)); 1.1.1.62 (17beta-estradiol 17-dehydrogenase)

The same reaction in each source database:
- KEGG R03325 (17alpha,20alpha-dihydroxypregn-4-en-3-one:NADP+ 20-oxidoreductase): 17alpha,20alpha-Dihydroxypregn-4-en-3-one + NADP+ <=> 17alpha-Hydroxyprogesterone + NADPH + H+
- Rhea 15857: (17R,20S)-17,20-dihydroxypregn-4-en-3-one + NADP(+) = 17alpha-hydroxyprogesterone + NADPH + H(+)
- SABIO-RK 3135: NADP+ + 17alpha,20alpha-Dihydroxypregn-4-en-3-one = H+ + NADPH + 17alpha-Hydroxyprogesterone
- ModelSEED rxn02384 (17alpha,20alpha-Dihydroxypregn-4-en-3-one:NADP+ 20-oxidoreductase; 20alpha-HSD; 20alpha-HSDH; 20alpha-hydroxy steroid dehydrogenase; 20alpha-hydroxysteroid dehydrogenase; 20alpha-hydroxysteroid:NAD(P)+ 20-oxidoreductase; R03325): NADP + 17alpha,20alpha-Dihydroxypregn-4-en-3-one = NADPH + H+ + 17alpha-Hydroxyprogesterone
